Pathway figure: Tryptophan Metabolic Pathways
Paper: Tryptophan Metabolism and Gut-Brain Homeostasis. William Roth, et al. Int J Mol Sci. 2021 Mar;22(6):2973. PMC8000752, F1
Text mining of the figure suggests these Homo sapiens genes: IDO1, DLX3, TDO2, TPH1, TPH2, DGAT1, DGAT2, AWAT2, KYAT3, KYAT1, TNFRSF9

Caption: Tryptophan Metabolic Pathways. Tryptophan metabolism in hosts occurs via the kynurenine pathway or the serotonin pathway to produce bioactive metabolites. (A) 90% of kynurenine pathway degradation occurs in the liver via TDO conversion of TPH to kynurenine. The remaining kynurenine degradation occurs by IDO in the brain, GI tract and liver. Kynurenine is metabolized to kynurenic acid by KAT enzymes. It can also be metabolized to quinolinic acid, which is then converted to NAD+. Alternatively, kynurenine is converted to 3-HK and subsequently to XA. (B) In the serotonin pathway, TPH is converted to 5-HTP by TPH1 in enterochromaffin cells, or TPH2 in enteric or central neurons. 5-HTP is decarboxylated to form serotonin. Serotonin can be further metabolized to form melatonin, or degraded by MAO to 5-HIAA, which is excreted in the urine. (C) In gut microbes, tryptophan is metabolized into indole and indole derivatives. Microbes express different enzymes that utilize TPH. Conversion of TPH to IPA occurs initially through aromatic amino acid decarboxylase to IPYA, which is then converted to ILA and IA prior to conversion to IPA. Through other tryptophan-degrading enzymes, microbes can create metabolic end-products IAld and IAAld. IAAld, which is formed from tryptamine, can also be converted to IAA and subsequently to IAld. Microbes may also convert TPH directly to indole. AAAD = aromatic amino acid decarboxylase, ArAT = aromatic amino acid aminotransferase, 3-HAA = 3-hydroxyanthranilic acid, 5-HIAA = 5-hydroxyindoleacetic acid, 3-HK = 3-hydroxykynurenine, 5-HT = 5-hydroxytryptamine, 5-HTP = 5-hydroxytryptophan, IA = anholocyclic acid, IAA = indole-3-acetic acid, IAAld = indole-3-acetaldehyde, IAld = indole-3-aldehyde, IAM = indole-3-acetamide, IDO = indoleamine 2,3-dioxygenase, ILA = indole-3-lactic acid, IPA = indole-3-propionic acid, IPYA = indole-3-pyurvic acid, KAT = kynurenine aminotransferase, MAO = monoamine oxidase, NAD = Nicotinamide adenine dinucleotide, TDO = tryptophan 2,3-dioxygenase, XA = xanthurenic acid.
